4-N-bis(2-chloroethyl)aminobenzoic acid
Mus musculus, Comparative Toxicogenomics Database, MeSH C058699

Effects on cell and tissue processes:
- 4-N-bis(2-chloroethyl)aminobenzoic acid analog results in increased positive regulation of cell death, in Melanocytes, Cell Line, Tumor (PMID 24287558)
- 4-N-bis(2-chloroethyl)aminobenzoic acid analog results in increased positive regulation of cell death, in Endothelial Cells, Cell Line (PMID 24287558)
- 4-N-bis(2-chloroethyl)aminobenzoic acid analog results in increased positive regulation of cell death, in NIH 3T3 Cells (PMID 24287558)
